L-methionine biosynthesis via de novo pathway in Corynebacterium glutamicum (strain ATCC 13032 / DSM 20300 / JCM 1318 / BCRC 11384 / CCUG 27702 / LMG 3730 / NBRC 12168 / NCIMB 10025 / NRRL B-2784 / 534)

Class: Amino-acid biosynthesis

Sub-pathway: L-homoserine from L-aspartate
Step 1 of 3: Aspartokinase, gene lysC (Cgl0251), UniProt P26512, EC 2.7.2.4
  L-aspartate + ATP = 4-phospho-L-aspartate + ADP [RHEA:23776]
  Regulation: Feedback inhibition by lysine and threonine, but he enzyme is moderately inhibited by lysine alone, and threonine alone has no effect.
  Function: Catalyzes the phosphorylation of the beta-carboxyl group of aspartic acid with ATP to yield 4-phospho-L-aspartate, which is involved in the branched biosynthetic pathway leading to the biosynthesis of amino acids lysine, threonine, isoleucine and methionine.
Step 2 of 3: Aspartate-semialdehyde dehydrogenase, gene asd (Cgl0252), UniProt P0C1D8, EC 1.2.1.11
  L-aspartate 4-semialdehyde + phosphate + NADP(+) = 4-phospho-L-aspartate + NADPH + H(+) [RHEA:24284]
  Evidence for the pathway: by sequence model
Step 3 of 3: Homoserine dehydrogenase, gene hom (Cgl1183), UniProt P08499, EC 1.1.1.3
  L-aspartate 4-semialdehyde + NADPH + H(+) => L-homoserine + NADP(+) [RHEA:15761] PMID:1743520, PMID:4394351
  L-aspartate 4-semialdehyde + NADH + H(+) => L-homoserine + NAD(+) [RHEA:15757] PMID:1743520, PMID:4394351
  Cofactors: a metal cation
  Regulation: Feedback inhibition by threonine.
  Evidence for the pathway: by similarity

Sub-pathway: O-acetyl-L-homoserine from L-homoserine
Step 1 of 1: Homoserine O-acetyltransferase, gene metXA (Cgl0652), UniProt O68640, EC 2.3.1.31
  L-homoserine + acetyl-CoA = O-acetyl-L-homoserine + CoA [RHEA:13701] PMID:28581482, PMID:9666465
  Location: Cytoplasm
  Function: Transfers an acetyl group from acetyl-CoA to L-homoserine, forming acetyl-L-homoserine.
  Evidence for the pathway: experimental (PMID:9666465)

Sub-pathway: L-homocysteine from O-acetyl-L-homoserine
Step 1 of 1: O-acetyl-L-homoserine sulfhydrylase, gene metY (Cgl0653), UniProt Q79VI4, EC 2.5.1.49
  O-acetyl-L-homoserine + hydrogen sulfide = L-homocysteine + acetate [RHEA:27822] PMID:11844756, PMID:18050920
  O-acetyl-L-homoserine + methanethiol = L-methionine + acetate + H(+) [RHEA:10048] PMID:20798582
  Cofactors: pyridoxal 5'-phosphate
  Regulation: Inhibited by methionine and cystathionine.
  Evidence for the pathway: experimental (PMID:11844756)

Sub-pathway: L-methionine from L-homocysteine (MetE route)
Step 1 of 1: 5-methyltetrahydropteroyltriglutamate--homocysteine methyltransferase, gene metE (Cgl1139), UniProt Q8NRB3, EC 2.1.1.14
  5-methyltetrahydropteroyltri-L-glutamate + L-homocysteine = tetrahydropteroyltri-L-glutamate + L-methionine [RHEA:21196]
  Cofactors: Zn(2+)
  Function: Catalyzes the transfer of a methyl group from 5-methyltetrahydrofolate to homocysteine resulting in methionine formation.
  Evidence for the pathway: by sequence model
